# BLZF1
Organism: Homo sapiens
Identifier: Q9H2G9
Protein name: Golgin-45

Regulation collected from pathway and interaction resources:
1. RNF146 (E3 ubiquitin-protein ligase RNF146) inhibits BLZF1 [SIGNOR; PMID 21478859]
2. TNKS (Poly [ADP-ribose] polymerase tankyrase-1) inhibits BLZF1 [SIGNOR; PMID 21478859]
3. TNKS2 (Poly [ADP-ribose] polymerase tankyrase-2) inhibits BLZF1 [SIGNOR; PMID 21478859]
4. AR (Androgen receptor) regulates transcription of BLZF1 [HTRIdb; PMID 20610535]
5. E2F4 (Transcription factor E2F4) regulates transcription of BLZF1 [HTRIdb; PMID 17531812]
6. FOXP3 (Forkhead box protein P3) regulates transcription of BLZF1 [HTRIdb; PMID 20554955]
7. Binding partners, no direction known: BCL6 [InnateDB, IntAct; PMID 25416956, 32814053]; BEX2 [HuRI, IntAct; PMID 25416956, 32296183]; CHCHD3 [HuRI, IntAct; PMID 25416956, 32296183]; CINP [HuRI, IntAct; PMID 25416956, 31515488, 32296183]; CTNNA3 [HINT, HuRI; PMID 33961781]; FHL2 [HuRI, IntAct; PMID 25416956, 32296183]; GEM [HuRI, IntAct; PMID 25416956, 32296183]; GORASP2 [HINT, HPRD, IntAct, Lit-BM-17; PMID 11739401, 33961781, 35271311, 21988832, 11739402]; HOXA1 [HuRI, IntAct; PMID 25416956, 32296183]; IQUB [HuRI, IntAct; PMID 25416956, 32296183]; KLHL38 [HuRI, IntAct; PMID 25416956, 32296183]; LMO1 [HuRI, IntAct; PMID 25416956, 31515488, 32296183]; PRKAB2 [HuRI, IntAct; PMID 24722188, 25416956, 31515488, 32296183]; RAB2A [HINT, HPRD, HuRI, IntAct; PMID 11739401, 25416956, 31515488, 32296183]; RAB2B [HuRI, IntAct; PMID 25416956, 32296183]; RAB39A [HuRI, IntAct; PMID 25416956, 32296183]; SCNM1 [HuRI, IntAct; PMID 25416956, 32296183]; SMAD3 [HINT, HuRI, IntAct; PMID 25910212, 25416956, 32296183]; TBC1D7 [HuRI, IntAct; PMID 25416956, 32296183]; ZBTB24 [HuRI, IntAct; PMID 25416956, 31515488, 32296183]; ZGPAT [HINT, IntAct; PMID 26871637, 25416956]; ZNF410 [HuRI, IntAct; PMID 20211142, 25416956]

Intercellular roles and location: intracellular